EC 3.5.1.101: L-proline amide hydrolase (BRENDA)
Reaction: (S)-piperidine-2-carboxamide + H2O = (S)-piperidine-2-carboxylate + NH3
Class: Hydrolases > Acting on carbon-nitrogen bonds, other than peptide bonds > In linear amides
Synonyms: L-amino acid amidase, LaaA, S-stereoselective piperazine-2-tert-butylcarboxamide hydrolase

Protein in Pseudomonas azotoformans: laaA (Q76KX0) (IAM 1603) [Komeda 2004]
Substrates and products in Pseudomonas azotoformans: (R,S)-piperazine-2-tert-butylcarboxamide + H2O -> (S)-piperazine-2-tert-butylcarboxylic acid + NH3 (% of the activity with L-proline amide) [Komeda 2004]; (S)-piperazine-2-carboxamide + H2O -> (S)-piperazine-2-carboxylic acid + NH3 (3.7% of the activity with L-proline amide) [Komeda 2004]; (S)-piperazine-2-tert-butylcarboxamide + H2O -> (S)-piperazine-2-carboxylic acid + tert-butylamine (0.2% of the activity with L-proline amide) [Komeda 2004]; (S)-piperidine-2-carboxamide + H2O -> (S)-piperidine-2-carboxylic acid + NH3 (32% of the activity with L-proline amide) [Komeda 2004]; L-alanine amide + H2O -> L-alanine + NH3 (10.6% of the activity with L-proline amide) [Komeda 2004]; L-isoleucine amide + H2O -> L-isoleucine + NH3 (0.17% of the activity with L-proline amide) [Komeda 2004]; L-leucine amide + H2O -> L-leucine + NH3 (0.46% of the activity with L-proline amide) [Komeda 2004]; L-methionine amide + H2O -> L-methionine + NH3 (4.2% of the activity with L-proline amide) [Komeda 2004]; L-phenylalanine amide + H2O -> L-phenylalanine + NH3 (0.97% of the activity with L-proline amide) [Komeda 2004]; L-proline amide + H2O -> L-proline + NH3 [Komeda 2004]; L-proline-p-nitroanilide + H2O -> ? + NH3 (40.9% of the activity with L-proline amide) [Komeda 2004]; L-serine amide + H2O -> L-serine + NH3 (0.43% of the activity with L-proline amide) [Komeda 2004]; L-threonine amide + H2O -> L-threonine + NH3 (0.12% of the activity with L-proline amide) [Komeda 2004]; L-tryptophan amide + H2O -> L-tryptophan + NH3 (0.2% of the activity with L-proline amide) [Komeda 2004]; L-tyrosine amide + H2O -> L-tyrosine + NH3 (0.086% of the activity with L-proline amide) [Komeda 2004]; the following compounds are not substrates for the amidase: L-arginine amide, L-asparagine amide, L-isoasparagine, L-glutaminamide, L-isoglutamine, glycine amide, L-histidine amide, L-lysine amide, L-valine amide, D-proline amide, L-alanyl-L-alanine, L-alanylglycine, glycylglycine, L-prolyl-L-alanine and L-prolylglycine. LaaA can not act on the peptide substrates such as L-prolyl-L-alanine, L-prolylglycine, L-alanyl-L-alanine, L-alanylglycine and glycylglycine [Komeda 2004]
Inhibitors (-) in Pseudomonas azotoformans: Ag+ (1 mM, complete inhibition) [Komeda 2004]; Cd2+ (1 mM, complete inhibition) [Komeda 2004]; CoCl2 (1 mM, 52% inhibition) [Komeda 2004]; Hg2+ (1 mM, complete inhibition) [Komeda 2004]; iodoacetate (1 mM, 40% inhibition) [Komeda 2004]; NEM (1 mM, 24% inhibition) [Komeda 2004]; NiCl2 (1 mM, 70% inhibition) [Komeda 2004]; p-chloromercuribenzoate (1 mM, 67% inhibition) [Komeda 2004]; PbCl2 (1 mM, 73% inhibition) [Komeda 2004]; phenylhydrazine (1 mM, complete inhibition) [Komeda 2004]; Zn2+ (1 mM, complete inhibition) [Komeda 2004]
KM in Pseudomonas azotoformans: 0.58 mM for L-proline-p-nitroanilide (30°C, pH 7.0) [Komeda 2004]
Specific activity in Pseudomonas azotoformans: 0.000894 µmol/min/mg (S-stereoselective amidase from Pseudomonas azotoformans IAM 1603) [Komeda 2004]; 192 µmol/min/mg (LaaA from Escharichia coli JM109 harboring pSTB20) [Komeda 2004]
Subunits in Pseudomonas azotoformans: monomer (1 * 34000, SDS-PAGE) [Komeda 2004]
Molecular weight in Pseudomonas azotoformans: 32000 Da (gel filtration) [Komeda 2004]; 34000 Da (1 * 34000, SDS-PAGE) [Komeda 2004]
pH optimum in Pseudomonas azotoformans: 9 [Komeda 2004]
Temperature optimum in Pseudomonas azotoformans: 45 °C [Komeda 2004]
Thermal stability in Pseudomonas azotoformans: 45 °C (stable up to) [Komeda 2004]
Storage in Pseudomonas azotoformans: -20°C, stored without loss of activity for more than six months in the buffer containing 50% glycerol [Komeda 2004]
Cloning in Pseudomonas azotoformans: expression in Escherichia coli [Komeda 2004]
Application in Pseudomonas azotoformans: synthesis (Escherichia coli cells overexpressing the laaA gene have been demonstrated to be applicable to the S-stereoselective hydrolysis of (R,S)-piperazine-2-tert-butylcarboxamide to produce (S)-piperazine-2-carboxylic acid with high optical purity. Enantiomerically pure piperazine-2-carboxylic acid and its tert-butylcarboxamide derivative are important chiral building blocks for some pharmacologically active compounds such as N-methyl-D-aspartate antagonist for glutamate receptor, cardioprotective nucleoside transport blocker and HIV protease inhibitor) [Komeda 2004]
Names used in Pseudomonas azotoformans: L-amino acid amidase [Komeda 2004]; LaaA [Komeda 2004]; S-stereoselective piperazine-2-tert-butylcarboxamide hydrolase [Komeda 2004]

Protein in Pseudomonas azotoformans IAM 1603: laaA (Q76KX0) (IAM 1603) [Komeda 2004]
Substrates and products in Pseudomonas azotoformans IAM 1603: (R,S)-piperazine-2-tert-butylcarboxamide + H2O -> (S)-piperazine-2-tert-butylcarboxylic acid + NH3 (% of the activity with L-proline amide) [Komeda 2004]; (S)-piperazine-2-carboxamide + H2O -> (S)-piperazine-2-carboxylic acid + NH3 (3.7% of the activity with L-proline amide) [Komeda 2004]; L-leucine amide + H2O -> L-leucine + NH3 (0.46% of the activity with L-proline amide) [Komeda 2004]; L-phenylalanine amide + H2O -> L-phenylalanine + NH3 (0.97% of the activity with L-proline amide) [Komeda 2004]; the following compounds are not substrates for the amidase: L-arginine amide, L-asparagine amide, L-isoasparagine, L-glutaminamide, L-isoglutamine, glycine amide, L-histidine amide, L-lysine amide, L-valine amide, D-proline amide, L-alanyl-L-alanine, L-alanylglycine, glycylglycine, L-prolyl-L-alanine and L-prolylglycine. LaaA can not act on the peptide substrates such as L-prolyl-L-alanine, L-prolylglycine, L-alanyl-L-alanine, L-alanylglycine and glycylglycine [Komeda 2004]

References:
[Komeda 2004] Komeda, H.; Harada, H.; Washika, S.; Sakamoto, T.; Ueda, M.; Asano, Y. S-stereoselective piperazine-2-tert-butylcarboxamide hydrolase from Pseudomonas azotoformans IAM 1603 is a novel L-amino acid amidase (2004), Eur. J. Biochem., 271, 1465-1475.